a triacylglycerol (cpd39601) in ModelSEED biochemistry

formula C6H5O6R3, charge 0; SMILES *C(=O)OCC(COC(*)=O)OC(*)=O

Synonyms: Triglycerid; Triglyzerid; triacylglycerols; triglycerides

ChEBI 17855

Formed in:
- Glyceride + a 1,2-diacylglycerol <=> Glycerol + a triacylglycerol (rxn51916)
- Glyceride + a 1,3-diacylglycerol <=> Glycerol + a triacylglycerol (rxn51917)
- a 1,2-diacyl-3-O-(beta-D-galactosyl)-sn-glycerol + a 1,2-diacylglycerol <=> an acyl-3-O-(beta-D-galactosyl)-sn-glycerol + a triacylglycerol (rxn56465)
- C26-CoA + a 1,2-diacylglycerol <=> CoA + a triacylglycerol (rxn56466)
- Long-Chain-Acyl-ACPs + a 1,2-diacylglycerol <=> ACP + a triacylglycerol (rxn56467)
- C26-CoA + a 1,3-diacylglycerol <=> CoA + a triacylglycerol (rxn56474)
Consumed in:
- H2O + a triacylglycerol <=> Carboxylic acid + H+ + Diacylglycerides (rxn48728)
- 3-Beta-Hydroxysterols + a triacylglycerol <=> 3-Beta-Hydroxysterol-Esters + Diacylglycerides (rxn49104)
- H2O + a triacylglycerol <=> Carboxylic acid + a 1,2-diacylglycerol (rxn50416)
- H2O + a triacylglycerol <=> Carboxylic acid + a 1,3-diacylglycerol (rxn50820)